Organism: Homo sapiens
Source: CORUM
Cell line: in vitro system with human genes
Purification: x-ray crystallography
Reference: PMID 16492764

Subunits (2):
- CSF3 (colony stimulating factor 3): Granulocyte colony-stimulating factor; 1 copies
- CSF3R (colony stimulating factor 3 receptor): Granulocyte colony-stimulating factor receptor; 2 copies

Complex: CSF3-CSF3R complex
The complex consists of one molecule of the growth hormone GCSF and two molecules of the receptor CSF3R (GCSFR). Binding of GCSF to its receptor CSF3R triggers receptor homodimerization, resulting in activation of JAK-STAT signaling cascades (PMID: 8704229). The activated receptor complex stimulates proliferation, survival, maturation and functional activation of cells of the granulocytic lineage and is therefore pivotal in the regulation of granulopoiesis (PMID:9790917).
Synonyms: GCSF-CSF3R complex
Functions: cytokine-mediated signaling pathway; regulation of granulocyte differentiation; response to cytokine; granulocyte activation; regulation of receptor signaling pathway via JAK-STAT; granulocyte colony-stimulating factor binding; response to granulocyte colony-stimulating factor
Disease: Mutations in CSF3R have been identified in the majority of chronic neutrophilic leukemia and a smaller percentage of atypical chronic myeloid leukemia cases. (PMID: 26475333)
Drugs: Filgrastim is a recombinant human granulocyte colony-stimulating factor (G-CSF, CSF3) that binds to the GCSF receptor (CSF3R) and stimulates neutrophil production and maturation to prevent febrile neutropenia in response to chemotherapy. By fusion of filgrastim to polyethylene glycol a long-acting form of filgrastim, pegfilgrastim, has been developed (PMID: 25998211). Lenograstim is a recombinant human G-CSF produced from Chinese hamster ovary cells with a short half-life similar to that of filgrastim. Lenograstim binds to the GCSF receptor (CSF3R) and stimulates neutrophil production and maturation (PMID: 36686781). Lipegfilgrastim is a novel long-acting recombinant methionyl human G-CSF that binds to the GCSF receptor (CSF3R). It was found to be an effective option for reducing the duration of severe chemotherapy-induced neutropenia and preventing FN in older patients with aggressive B-cell NHL receiving MSC (PMID: 36686781).
